# References for The Spider Insecticidal Neurotoxin Cyrtautoxin (Cyrautoxin) Family (TC 8.B.21)

Bernáldez, J., S. Jiménez, L.J. González, J.N. Ferro, E. Soto, E. Salceda, D. Chávez, M.B. Aguilar, and A. Licea-Navarro. (2016). A New Member of Gamma-Conotoxin Family Isolated from Conus princeps Displays a Novel Molecular Target. Toxins (Basel) 8: 39.
Chen, J., M. Deng, Q. He, E. Meng, L. Jiang, Z. Liao, M. Rong, and S. Liang. (2008). Molecular diversity and evolution of cystine knot toxins of the tarantula Chilobrachys jingzhao. Cell Mol Life Sci 65: 2431-2444.
Fan, C.X., X.K. Chen, C. Zhang, L.X. Wang, K.L. Duan, L.L. He, Y. Cao, S.Y. Liu, M.N. Zhong, C. Ulens, J. Tytgat, J.S. Chen, C.W. Chi, and Z. Zhou. (2003). A novel conotoxin from Conus betulinus, kappa-BtX, unique in cysteine pattern and in function as a specific BK channel modulator. J. Biol. Chem. 278: 12624-12633.
Robinson, S.D. and R.S. Norton. (2014). Conotoxin gene superfamilies. Mar Drugs 12: 6058-6101.
Skinner, W.S., P.A. Dennis, J.P. Li, and G.B. Quistad. (1992). Identification of insecticidal peptides from venom of the trap-door spider, Aptostichus schlingeri (Ctenizidae). Toxicon 30: 1043-1050.